ModelSEED model template for human. Each reaction is followed by the functional roles that bring it into a model.

NAD + Homoisocitrate <=> NADH + CO2 + 2-Oxoadipate (rxn01419; conditional)
  requires: isocitrate---homoisocitrate dehydrogenase (EC 1.1.1.286) OR homoisocitrate dehydrogenase (EC 1.1.1.87)
H2O + N-acetyl-LL-2,6-diaminopimelate <=> Acetate + LL-2,6-Diaminopimelate (rxn01972; conditional)
  requires: N-acetyl-L,L-diaminopimelate deacetylase (EC 3.5.1.47)
LL-2,6-Diaminopimelate <=> meso-2,6-Diaminopimelate (rxn01974; conditional)
  requires: Diaminopimelate epimerase alternative form predicted for S.aureus (EC 5.1.1.7) OR Diaminopimelate epimerase (EC 5.1.1.7)
H+ + meso-2,6-Diaminopimelate => CO2 + L-Lysine (rxn00313; conditional)
  requires: Diaminopimelate decarboxylase (EC 4.1.1.20)
L-Lysine <=> (2R,3R)-3-methylornithine (rxn19159; gapfilling)
H2O + N-Succinyl-L-2,6-diaminopimelate <=> Succinate + LL-2,6-Diaminopimelate (rxn01973; conditional)
  requires: N-succinyl-L,L-diaminopimelate desuccinylase (EC 3.5.1.18)
PPi + alpha-Aminoadipoyl-C6-AMP => ATP + H+ + L-2-Aminoadipate (rxn02224; conditional)
  requires: L-aminoadipate-semialdehyde dehydrogenase small subunit (EC 1.2.1.31) OR L-aminoadipate-semialdehyde dehydrogenase large subunit (EC 1.2.1.31) OR L-aminoadipate-semialdehyde dehydrogenase (EC 1.2.1.31)
ATP + L-2-Aminoadipate + alpha-Aminoadipate carrier protein LysW <=> ADP + Phosphate + H+ + LysW-gamma-L-alpha-aminoadipate (rxn16617; gapfilling)
ATP + LysW-gamma-L-alpha-aminoadipate <=> ADP + LysW-gamma-L-alpha-aminoadipyl 6-phosphate (rxn16618; gapfilling)
NADPH + H+ + LysW-gamma-L-alpha-aminoadipyl 6-phosphate => NADP + Phosphate + LysW-gamma-L-alpha-aminoadipate 6-semialdehyde (rxn16619; gapfilling)
L-Glutamate + LysW-gamma-L-alpha-aminoadipate 6-semialdehyde <=> 2-Oxoglutarate + LysW-gamma-L-lysine (rxn16620; gapfilling)
2-Oxoglutarate + N-acetyl-LL-2,6-diaminopimelate <=> L-Glutamate + L-2-Acetamido-6-oxopimelate (rxn03086; conditional)
  requires: N-acetyl-L,L-diaminopimelate aminotransferase (EC 2.6.1.-)
2-Oxoglutarate + N-Succinyl-L-2,6-diaminopimelate <=> L-Glutamate + N-Succinyl-L-2-amino-6-oxopimelate (rxn03087; conditional)
  requires: N-succinyl-L,L-diaminopimelate aminotransferase alternative (EC 2.6.1.17) OR N-succinyl-L,L-diaminopimelate aminotransferase (EC 2.6.1.17) OR N-succinyldiaminopimelate aminotransferase (EC 2.6.1.17) OR succinyldiaminopimelate transaminase (EC 2.6.1.17)
Homocitrate <=> H2O + cis-Homoaconitate (rxn02466; conditional)
  requires: Homoaconitase small subunit (EC 4.2.1.36) OR Homoaconitase (EC 4.2.1.36) OR Homoaconitase large subunit (EC 4.2.1.36)
Homoisocitrate <=> H2O + cis-Homoaconitate (rxn03034; conditional)
  requires: Homoaconitase small subunit (EC 4.2.1.36) OR Homoaconitase (EC 4.2.1.36) OR Homoaconitase large subunit (EC 4.2.1.36)
(2R,3R)-3-methylglutamyl-5-semialdehyde-N6-lysine => H2O + H+ + Pyrrolysine (rxn23371; gapfilling)
H2O + NADP + meso-2,6-Diaminopimelate <=> NADPH + NH3 + H+ + L-2-Amino-6-oxopimelate (rxn01991; conditional)
  requires: Meso-diaminopimelate D-dehydrogenase (EC 1.4.1.16)
ATP + meso-2,6-Diaminopimelate + UDP-N-acetylmuramoyl-L-alanyl-D-glutamate => ADP + Phosphate + H+ + UDP-N-acetylmuramoyl-L-alanyl-D-gamma-glutamyl-meso-2-6-diaminopimelate (rxn02011; conditional)
  requires: UDP-N-acetylmuramoylalanyl-D-glutamate--2,6-diaminopimelate ligase (EC 6.3.2.13)
ATP + Ala-Ala + UDP-N-acetylmuramoyl-L-alanyl-D-gamma-glutamyl-meso-2-6-diaminopimelate => ADP + Phosphate + H+ + UDP-N-acetylmuramoyl-L-alanyl-D-glutamyl-6-carboxy-L-lysyl-D-alanyl- D-alanine (rxn03164; conditional)
  requires: UDP-N-acetylmuramoylalanyl-D-glutamyl-2,6-diaminopimelate--D-alanyl-D-alanine ligase (EC 6.3.2.10)
ATP + Ala-Ala + UDP-N-acetylmuramoyl-L-alanyl-D-gamma-glutamyl-meso-2-6-diaminopimelate <=> ADP + Phosphate + H+ + UDP-N-acetylmuramoyl-L-alanyl-D-glutamyl-6-carboxy-L-lysyl-D-alanyl- D-alanine (rxn03164; gapfilling)
NADPH + H+ + Aminoadip.-S <=> NADP + Allysine + Holo-Lys2 (rxn06675; conditional)
  requires: L-aminoadipate-semialdehyde dehydrogenase small subunit (EC 1.2.1.31) OR L-aminoadipate-semialdehyde dehydrogenase large subunit (EC 1.2.1.31) OR L-aminoadipate-semialdehyde dehydrogenase (EC 1.2.1.31)
alpha-Aminoadipoyl-C6-AMP + Holo-Lys2 => AMP + H+ + Aminoadip.-S (rxn06802; conditional)
  requires: L-aminoadipate-semialdehyde dehydrogenase small subunit (EC 1.2.1.31) OR L-aminoadipate-semialdehyde dehydrogenase large subunit (EC 1.2.1.31) OR L-aminoadipate-semialdehyde dehydrogenase (EC 1.2.1.31)
H2O + LysW-gamma-L-lysine => L-Lysine + alpha-Aminoadipate carrier protein LysW (rxn16621; gapfilling)

Name of this pathway: Lysine biosynthesis